Category: Pigment cells
Organism: Homo sapiens
Source: UniProt tissue, tissue

Members (3):
ABCB5, OR51E2, TYRP1